Inhibition, HMG-CoA reductase
Key event 804, AOP-Wiki

Level of organisation: Cellular
Component: process hydroxymethylglutaryl-CoA reductase activity (GO:0042282), object 3-hydroxy-3-methylglutaryl-coenzyme A reductase (PR:000008636), action decreased
Downstream events: Decreased, mevalonate

Part of:
- HMG-CoA reductase inhibition leading to decreased fertility (AOP 124, as molecular initiating event)

How it is measured or detected:
The activity of HMG-CoA reductase inhibition may be measured by a commercially available kit which measures a decrease in absorbance at 340 nm, which represents the oxidation of NADPH by the catalytic subunit of HMGR in the presence of the substrate HMG-CoA. Sterol Regulatory element-binding factor 1 (SREBF) is the transcription factor controlling downstream regulation of HMG-CoA reductase. The ToxCast assay ATG_SREBF1_CIS_up is one method of measuring transcriptional control of HMG-CoA reductase.